Organism: Schizosaccharomyces pombe 972h-

Components:
1. mtr4 (ATP-dependent RNA helicase mtr4, UniProt O14232)
2. air1 (Protein air1, UniProt Q9P795)
3. cid14 (Poly(A) RNA polymerase cid14, UniProt Q9UTN3)

EC: 3.6.4, 2.7.7.19
Rhea reactions: RHEA:11332
Evidence: biological system reconstruction evidence based on inference from background scientific knowledge used in manual assertion (ECO:0005547)
References: PMID 17512405

Complex: TRAMP complex
Complex Portal accession: CPX-26537
Also called: Trf4/Air2/Mtr4p polyadenylation complex

Recognises and bind to pre-ribosomal RNA and snoRNAs leading to their rapid degradation by the nuclear exosome (CPX-8914). Adds a short oligo(A) tail to the RNA which is assumed to make it a better substrate for 3'-end degradation.

Gene Ontology: TRAMP complex (GO:0031499); 5'-3' RNA polymerase activity (GO:0034062); polyadenylation-dependent ncRNA catabolic process (GO:0043634)